Psap, prosaposin (Mus musculus)

Lipid-related gene in the LIPID MAPS Proteome Database (LMP002912). Gene ID 19156. UniProt Q8BFQ1, Q61207.

Synonyms: AI037048; SGP-1
Map Location: 10 B4 10 30.02 cM
GO process: cellular response to organic substance (IMP); developmental growth (IMP); epithelial cell differentiation involved in prostate gland development (IMP); prostate gland growth (IMP); regulation of MAPK cascade (IMP); regulation of lipid metabolic process (IMP); sphingolipid metabolic process (IEA)
GO component: lysosome (IEA); mitochondrion (IDA)
Domains: Saposin; Saposin B; Saposin type A; Saposin, chordata; Saposin-like; Saposin-like type B, 1; Saposin-like type B, 2